BioModels BIOMD0000000611: Nayak2015 - Blood Coagulation Network - Predicting the Effects of Various Therapies on Biomarkers

Organism: Homo sapiens
Publication: PMID 26312163
Annotated as: GO:0007596

Nayak2015 - Blood Coagulation Network - Predicting the Effects of Various Therapies on Biomarkers
Note:
The SBML model is generated from SimBiology. The SimBiology (.sbproj) file is available for download from the curation tab.
This model is described in the article:
Using a Systems Pharmacology Model of the Blood Coagulation Network to Predict the Effects of Various Therapies on Biomarkers.
Nayak S, Lee D, Patel-Hett S, Pittman DD, Martin SW, Heatherington AC, Vicini P, Hua F.
CPT Pharmacometrics Syst Pharmacol. 2015 Jul;4(7):396-405.
Abstract:
A number of therapeutics have been developed or are under development aiming to modulate the coagulation network to treat various diseases. We used a systems model to better understand the effect of modulating various components on blood coagulation. A computational model of the coagulation network was built to match in-house in vitro thrombin generation and activated Partial Thromboplastin Time (aPTT) data with various concentrations of recombinant factor VIIa (FVIIa) or factor Xa added to normal human plasma or factor VIII-deficient plasma. Sensitivity analysis applied to the model revealed that lag time, peak thrombin concentration, area under the curve (AUC) of the thrombin generation profile, and aPTT show different sensitivity to changes in coagulation factors' concentrations and type of plasma used (normal or factor VIII-deficient). We also used the model to explore how variability in concentrations of the proteins in coagulation network can impact the response to FVIIa treatment.

Compartments: blood (size 1)

Species
- TF: initial 0.005
- TF_VII: initial 0
- VII: initial 10
- TF_VIIa: initial 0
- VIIa: initial 0
- Xa: initial 0
- IIa: initial 0
- TF_VIIa_X: initial 0
- X: initial 160
- TF_VIIa_Xa: initial 0
- IX: initial 90
- TF_VIIa_IX: initial 0
- IXa: initial 0
- II: initial 1400
- VIII: initial 0.7
- VIIIa: initial 0
- IXa_VIIIa: initial 0
- IXa_VIIIa_X: initial 0
- VIIIa1_L: initial 0
- VIIIa2: initial 0
- V: initial 20
- Va: initial 0
- Xa_Va: initial 0
- Xa_Va_II: initial 0
- mIIa: initial 0
- TFPI: initial 2.5
- Xa_TFPI: initial 0
- TF_VIIa_Xa_TFPI: initial 0
- ATIII: initial 3400
- Xa_ATIII: initial 0
- mIIa_ATIII: initial 0
- IXa_ATIII: initial 0
- IIa_ATIII: initial 0
- TF_VIIa_ATIII: initial 0
- CA: symbol mw4e2cf0b0_bd70_45a4_9e60_eba82fa5c3e4; initial 0
- XII: symbol mw469042d3_a94f_4ebe_af1c_1ead580aad2a; initial 340
- XIIa: symbol mw6c404de5_5b24_48d6_a0c4_5491e07b1f72; initial 0
- PK: symbol mw8c2b9a07_22c3_4912_adb1_167a38ea4cb3; initial 450
- XIIa_PK: symbol mw819d0d09_05ba_4674_85ba_5c9439fb77f4; initial 0
- K: symbol mw2be3652b_79af_4228_9d1c_9d65c7d0c70f; initial 0
- XII_K: symbol mw6a63ae22_6bb4_4dcf_992f_9287439dd556; initial 0
- XIIa_ATIII: symbol mwcefd1303_4967_4502_af6d_e75c88c4d548; initial 0
- XI: symbol mwe043d306_ffdd_447b_9826_4df8abbece4d; initial 31
- XIa: symbol mw6591152c_8b5a_4c9b_b095_956988a01ba0; initial 0
- XIIa_XI: symbol mwe51f72d2_84fb_4b43_b900_521410fdf99c; initial 0
- XIa_ATIII: symbol mw72ca05d8_25b0_4765_ba03_a6a0eb846aa0; initial 0
- XIa_IX: symbol mwe70b2c96_44b9_48eb_967a_7eb850a916a6; initial 0
- IXa_X: symbol mw64e9cef3_5dd3_43f3_ad04_58e8fc07a91b; initial 0
- VIIa_X: symbol mw6d041b25_87db_4394_9b8b_7ac61e01f359; initial 0
- IIa_12mIIa: symbol mw85e2714d_e6e5_47d5_9ffc_d90573faebe1; initial 0
- Tmod: symbol mwd68cbf38_9266_4dfb_aa00_f817c3421aec; initial 50
- IIa_Tmod: symbol mwa6be116e_72f1_439e_bca6_eb61f79cc68e; initial 0
- PC: symbol mw6a8501d2_9479_41ae_8616_1e8d0e1bbfa9; initial 60
- IIa_Tmod_PC: symbol mw3cec90c2_500e_4f30_b6be_325ef5194755; initial 0
- APC: symbol mwedf22864_05a0_40c3_a0d5_ede45a3e7e8f; initial 0
- Fg: symbol mwd3e1ba39_ab10_4702_addd_fb6a7e184a4b; initial 9000
- F: symbol mwfa9d903a_b5e5_4a38_a649_dfe4719577aa; initial 0
- APC_Va: symbol mw2e632a32_3823_4933_95cb_19567cbcc66a; initial 0
- APC_VIIIa: symbol mw8bdbd17d_f542_4b8c_88c6_a82eaf997a43; initial 0
- Va_deg: symbol mw18e5caa7_26eb_4521_b217_da75bb3193ad; initial 0
- VIIIa_deg: symbol mwf5c3f9df_7ccf_4ca7_b241_471a66720da8; initial 0
- APC_IXa_VIIIa: symbol mwa4fcfa0c_6944_42fc_8c74_7865f13953c8; initial 0
- APC_IXa_VIIIa_X: symbol mwe0bb059d_deaa_45fa_b7dc_ec1c4409c4ca; initial 0
- Xa_VIII: symbol mw7a1594c9_f04f_478c_9f5f_ccbe0b95a820; initial 0
- F12: symbol mwbdb849d8_2b25_4551_8de8_adc8bead2303; initial 0
- F12_deg: symbol mw931f65a6_3967_4ac2_9904_ba791b216fc2; initial 0

Reactions
1. R1: TF + VII <=> TF_VII
   modifiers: TF, VII, TF_VII
   rate = k2 * TF * VII - k1 * TF_VII
   Hockin - Mann, Blood Coagulation Kinetics
2. R2: TF + VIIa <=> TF_VIIa
   modifiers: TF, VIIa, TF_VIIa
   rate = k4 * TF * VIIa - k3 * TF_VIIa
   Hockin - Mann, Blood Coagulation Kinetics Reaction 2, k4 and k3 value taken as it is
3. R3: TF_VIIa + VII => TF_VIIa + VIIa
   modifiers: TF_VIIa, VII
   rate = k5 * TF_VIIa * VII
   Hockin - Mann, Blood Coagulation Kinetics Reaction 3, k5 value taken as it is
4. R4: Xa + VII => Xa + VIIa
   modifiers: Xa, VII
   rate = k6 * Xa * VII
   Hockin - Mann, Blood Coagulation Kinetics Reaction 4, k6 value taken as it is
5. R5: IIa + VII => IIa + VIIa
   modifiers: IIa, VII
   rate = k7 * IIa * VII
   Hockin - Mann, Blood Coagulation Kinetics Reaction 5, k7 value taken as it is
6. R6: TF_VIIa + X <=> TF_VIIa_X
   modifiers: TF_VIIa, X, TF_VIIa_X
   rate = k9 * TF_VIIa * X - k8 * TF_VIIa_X
   Hockin - Mann, Blood Coagulation Kinetics Reaction 6, k10 and k9 and k8 value taken as it is
7. R6b: TF_VIIa_X => TF_VIIa_Xa
   modifiers: TF_VIIa_X
   rate = k10 * TF_VIIa_X
   Hockin - Mann, Blood Coagulation Kinetics Reaction 6b, k10 value taken as it is
8. R7: TF_VIIa + Xa <=> TF_VIIa_Xa
   modifiers: TF_VIIa, Xa, TF_VIIa_Xa
   rate = k12 * TF_VIIa * Xa - k11 * TF_VIIa_Xa
   Hockin - Mann, Blood Coagulation Kinetics Reaction 7, k12 and k11 - value taken as it is
9. R8: TF_VIIa + IX <=> TF_VIIa_IX
   modifiers: TF_VIIa, IX, TF_VIIa_IX
   rate = k14 * TF_VIIa * IX - k13 * TF_VIIa_IX
   Hockin - Mann, Blood Coagulation Kinetics Reaction 8, k14 and k13 value taken as it is
10. R8b: TF_VIIa_IX => TF_VIIa + IXa
   modifiers: TF_VIIa_IX
   rate = k15 * TF_VIIa_IX
   Hockin - Mann, Blood Coagulation Kinetics Reaction 8b, k15 value taken as it is
11. R9: Xa + II => Xa + IIa + F12
   modifiers: Xa, II
   rate = k16 * Xa * II
   Hockin - Mann, Blood Coagulation Kinetics Reaction 9, k16 value taken as it is
12. R10: IIa + VIII => IIa + VIIIa
   modifiers: IIa, VIII
   rate = k17 * IIa * VIII
   Hockin - Mann, Blood Coagulation Kinetics Reaction 10, k17 value taken as it is
13. R11: IXa + VIIIa <=> IXa_VIIIa
   modifiers: IXa, VIIIa, IXa_VIIIa
   rate = k19 * IXa * VIIIa - k18 * IXa_VIIIa
   Hockin - Mann, Blood Coagulation Kinetics Reaction 11, k19 and k18 value taken as it is
14. R12: IXa_VIIIa + X <=> IXa_VIIIa_X
   modifiers: IXa_VIIIa, X, IXa_VIIIa_X
   rate = k21 * IXa_VIIIa * X - k20 * IXa_VIIIa_X
   Hockin - Mann, Blood Coagulation Kinetics Reaction 12, k21 and k20 value taken as it is
15. R12b: IXa_VIIIa_X => IXa_VIIIa + Xa
   modifiers: IXa_VIIIa_X
   rate = k22 * IXa_VIIIa_X
   Hockin - Mann, Blood Coagulation Kinetics Reaction 12b, k22 value taken as it is
16. R13: VIIIa <=> VIIIa1_L + VIIIa2
   modifiers: VIIIa, VIIIa1_L, VIIIa2
   rate = k24 * VIIIa - k23 * VIIIa1_L * VIIIa2
   Hockin - Mann, Blood Coagulation Kinetics Reaction 13, k24 and k23 value taken as it is
17. R14: IXa_VIIIa_X => VIIIa1_L + VIIIa2 + X + IXa
   modifiers: IXa_VIIIa_X
   rate = k25 * IXa_VIIIa_X
   Hockin - Mann, Blood Coagulation Kinetics Reaction 14, k25 value taken as it is
18. R15: IXa_VIIIa => VIIIa1_L + VIIIa2 + IXa
   modifiers: IXa_VIIIa
   rate = k26 * IXa_VIIIa
   Hockin - Mann, Blood Coagulation Kinetics Reaction 15, k25_1 is same as k25 - value taken as it is
19. R16: IIa + V => IIa + Va
   modifiers: IIa, V
   rate = k27 * IIa * V
   Hockin - Mann, Blood Coagulation Kinetics Reaction 16, k26 value taken as it is
20. R17: Xa + Va <=> Xa_Va
   modifiers: Xa, Va, Xa_Va
   rate = mw8482ca53_fca1_4841_ac2f_2469a76a758e * Xa * Va - mw1511789f_5e7b_43bf_b162_d930b027a867 * Xa_Va
   Hockin - Mann, Blood Coagulation Kinetics Reaction 17, k28 value taken as it is
21. R18: Xa_Va + II <=> Xa_Va_II
   modifiers: Xa_Va, II, Xa_Va_II
   rate = k30 * Xa_Va * II - k29 * Xa_Va_II
   Hockin - Mann, Blood Coagulation Kinetics Reaction 18, k30 value taken as it is
22. R18b: Xa_Va_II => Xa_Va + mIIa + F12
   modifiers: Xa_Va_II
   rate = k31 * Xa_Va_II
   Hockin - Mann, Blood Coagulation Kinetics Reaction 18b, k31 value taken as it is
23. R19: mIIa + Xa_Va => IIa + Xa_Va
   modifiers: mIIa, Xa_Va
   rate = k32 * mIIa * Xa_Va
   Hockin - Mann, Blood Coagulation Kinetics Reaction 19, k32 value taken as it is
24. R20: Xa + TFPI <=> Xa_TFPI
   modifiers: Xa, TFPI, Xa_TFPI
   rate = k34 * Xa * TFPI - k33 * Xa_TFPI
   Hockin - Mann, Blood Coagulation Kinetics Reaction 20, k34 and k33 value taken as it is
25. R21: TF_VIIa_Xa + TFPI <=> TF_VIIa_Xa_TFPI
   modifiers: TF_VIIa_Xa, TFPI, TF_VIIa_Xa_TFPI
   rate = k36 * TF_VIIa_Xa * TFPI - k35 * TF_VIIa_Xa_TFPI
   Hockin - Mann, Blood Coagulation Kinetics Reaction 21, k36 and k35 value taken as it is
26. R22: TF_VIIa + Xa_TFPI => TF_VIIa_Xa_TFPI
   modifiers: TF_VIIa, Xa_TFPI
   rate = k37 * TF_VIIa * Xa_TFPI
   Hockin - Mann, Blood Coagulation Kinetics Reaction 22, k36 and k35 value taken as it is
27. R23: Xa + ATIII => Xa_ATIII
   modifiers: Xa, ATIII
   rate = k38 * Xa * ATIII
   Hockin - Mann, Blood Coagulation Kinetics Reaction 23, k38 value taken as it is
28. R24: mIIa + ATIII => mIIa_ATIII
   modifiers: mIIa, ATIII
   rate = k39 * mIIa * ATIII
   Hockin - Mann, Blood Coagulation Kinetics Reaction 24, k39 value taken as it is
29. R25: IXa + ATIII => IXa_ATIII
   modifiers: IXa, ATIII
   rate = k40 * IXa * ATIII
   Hockin - Mann, Blood Coagulation Kinetics Reaction 25, k40 value taken as it is
30. R26: IIa + ATIII => IIa_ATIII
   modifiers: IIa, ATIII
   rate = k41 * IIa * ATIII
   Hockin - Mann, Blood Coagulation Kinetics Reaction 26, k41 value taken as it is
31. R27: TF_VIIa + ATIII => TF_VIIa_ATIII
   modifiers: TF_VIIa, ATIII
   rate = k42 * TF_VIIa * ATIII
   Hockin - Mann, Blood Coagulation Kinetics Reaction 27, k42 value taken as it is
32. R28: CA + XII => CA + XIIa
   modifiers: CA, XII
   rate = mwe5422617_5481_47c8_bf98_d6e3f1e96384 * mw4e2cf0b0_bd70_45a4_9e60_eba82fa5c3e4 * mw469042d3_a94f_4ebe_af1c_1ead580aad2a
   Butenas S and Mann KG 2004 paper - CA is contact activator
33. R31: XIIa + PK <=> XIIa_PK
   modifiers: XIIa, PK, XIIa_PK
   rate = mw3ab61faa_95e4_40a9_93de_5c51755957c4 * mw6c404de5_5b24_48d6_a0c4_5491e07b1f72 * mw8c2b9a07_22c3_4912_adb1_167a38ea4cb3 - mw862c3fea_05a0_4d3d_ba5c_9727bbb67907 * mw819d0d09_05ba_4674_85ba_5c9439fb77f4
   Diamond - Systems Biology of Coagulation Initiation Reaction 31, k1 and k-1, value taken as it is
34. R31b: XIIa_PK => XIIa + K
   modifiers: XIIa_PK
   rate = mw107e9839_b4a4_46c8_9102_da7d857fd655 * mw819d0d09_05ba_4674_85ba_5c9439fb77f4
   Diamond - Systems Biology of Coagulation Initiation Reaction 31, kcat value taken as it is
35. R32: XII + K <=> XII_K
   modifiers: XII, K, XII_K
   rate = mweb1be1ac_0c60_4849_b306_071c8f9370c0 * mw469042d3_a94f_4ebe_af1c_1ead580aad2a * mw2be3652b_79af_4228_9d1c_9d65c7d0c70f - mw94d2be4e_839e_4154_a6f0_f0d6b61e50a9 * mw6a63ae22_6bb4_4dcf_992f_9287439dd556
   Diamond - Systems Biology of Coagulation Initiation Reaction 32, k1 and k-1, value taken as it is
36. R32b: XII_K => XIIa + K
   modifiers: XII_K
   rate = mw6f439ade_bb02_4671_8e45_8beaa312b3d2 * mw6a63ae22_6bb4_4dcf_992f_9287439dd556
   Diamond - Systems Biology of Coagulation Initiation Reaction 32, kcat, value taken as it is
37. R37: XIIa + ATIII => XIIa_ATIII
   modifiers: XIIa, ATIII
   rate = mwf677450c_a4e3_41df_be5a_9c8928ac27f4 * mw6c404de5_5b24_48d6_a0c4_5491e07b1f72 * ATIII
   Diamond - Systems Biology of Coagulation Initiation Reaction 37, k1, value taken as it is
38. R39: XIIa + XI <=> XIIa_XI
   modifiers: XIIa, XI, XIIa_XI
   rate = mw7ff84021_4836_4a63_84fc_4389e5f74f81 * mw6c404de5_5b24_48d6_a0c4_5491e07b1f72 * mwe043d306_ffdd_447b_9826_4df8abbece4d - mw204ea0fc_f851_4d50_9b82_bc66e34ac7dc * mwe51f72d2_84fb_4b43_b900_521410fdf99c
   Diamond - Systems Biology of Coagulation Initiation Reaction 39, k1 and k-1, value taken as it is
39. R39b: XIIa_XI => XIIa + XIa
   modifiers: XIIa_XI
   rate = mw95ac212b_a197_49d6_8c76_bc6154a4cf5e * mwe51f72d2_84fb_4b43_b900_521410fdf99c
   Diamond - Systems Biology of Coagulation Initiation Reaction 39, kcat
40. R41: XIa + ATIII => XIa_ATIII
   modifiers: XIa, ATIII
   rate = mweacc6c48_8e8c_481b_92ce_0cb9ccb3be00 * mw6591152c_8b5a_4c9b_b095_956988a01ba0 * ATIII
   Diamond - Systems Biology of Coagulation Initiation Reaction 41, k1 value taken as it is
41. R45: XIa + IX <=> XIa_IX
   modifiers: XIa, IX, XIa_IX
   rate = mwc0cb654e_d95f_4d4b_8dc2_3a21afd35a19 * mw6591152c_8b5a_4c9b_b095_956988a01ba0 * IX - mwb01ef86f_18d8_45e7_a452_31878dcb3d49 * mwe70b2c96_44b9_48eb_967a_7eb850a916a6
   Diamond - Systems Biology of Coagulation Initiation Reaction 45,k1 and k-1, value taken as it is
42. R45b: XIa_IX => XIa + IXa
   modifiers: XIa_IX
   rate = mw7300dcac_9389_4201_88c7_7effa7fdb0f3 * mwe70b2c96_44b9_48eb_967a_7eb850a916a6
   Diamond - Systems Biology of Coagulation Initiation Reaction 45, kcat value taken as it is
43. R46: IXa + X <=> IXa_X
   modifiers: IXa, X, IXa_X
   rate = mw44adf04a_f1e2_4ca9_9615_5a9f4d3bbea8 * IXa * X - mwc189e7ea_7518_4a4f_be0f_03f2d073b29e * mw64e9cef3_5dd3_43f3_ad04_58e8fc07a91b
   Diamond - Systems Biology of Coagulation Initiation Reaction 46,k1 and k-1, value taken as it is
44. R46b: IXa_X => IXa + Xa
   modifiers: IXa_X
   rate = mwaec203ce_06d5_4003_bfdb_7244d3d77255 * mw64e9cef3_5dd3_43f3_ad04_58e8fc07a91b
   Diamond - Systems Biology of Coagulation Initiation Reaction 46, kcat value taken as it is
45. R49: VIIa + X <=> VIIa_X
   modifiers: VIIa, X, VIIa_X
   rate = mw05b4111c_4463_4be0_aa1e_5a8f50c7bf67 * VIIa * X - mw7b89687a_3110_4d5f_a9ec_7ca8761f0d41 * mw6d041b25_87db_4394_9b8b_7ac61e01f359
   Diamond - Systems Biology of Coagulation Initiation Reaction 49,k1 and k-1, value taken as it is
46. R49b: VIIa_X => VIIa + Xa
   modifiers: VIIa_X
   rate = mw61fdd721_9193_442c_bc9e_f1058c4720e7 * mw6d041b25_87db_4394_9b8b_7ac61e01f359
   Diamond - Systems Biology of Coagulation Initiation Reaction 49, kcat value taken as it is
47. R50: IIa + Tmod <=> IIa_Tmod
   modifiers: IIa, Tmod, IIa_Tmod
   rate = mw9bcd5c0b_3384_4d5e_92ce_70b13d64e8b8 * IIa * mwd68cbf38_9266_4dfb_aa00_f817c3421aec - mw95e328a0_be5b_4260_b6e4_d85c4c4aae9e * mwa6be116e_72f1_439e_bca6_eb61f79cc68e
   Reference http://www.ncbi.nlm.nih.gov/pmc/articles/PMC52171/pdf/pnas01065-0397.pdf Kd of the reaction is 7nM
48. R51: IIa_Tmod + PC <=> IIa_Tmod_PC
   modifiers: IIa_Tmod, PC, IIa_Tmod_PC
   rate = mwaf2c7981_908c_4f4c_898e_2491a9f04e17 * mwa6be116e_72f1_439e_bca6_eb61f79cc68e * mw6a8501d2_9479_41ae_8616_1e8d0e1bbfa9 - mw1ddc2a05_bc78_4434_a2d9_d06701483346 * mw3cec90c2_500e_4f30_b6be_325ef5194755
   Reference http://www.pnas.org/content/103/4/879.full Km = 7.7 microM Kcat = 19.8 (nM.min)^-1 nM^-1
49. R052: IIa_Tmod_PC => IIa_Tmod + APC
   modifiers: IIa_Tmod_PC
   rate = mw4fc81076_be53_4fc3_9ade_3587e8d60355 * mw3cec90c2_500e_4f30_b6be_325ef5194755
   Reference http://www.pnas.org/content/103/4/879.full Km = 7.7 microM Kcat = 19.8 (nM.min)^-1 nM^-1
50. R301: IIa + Fg => IIa + F
   modifiers: IIa, Fg
   rate = mw3b48c5e7_774a_4dc4_917f_8f8cff8d9c4b * IIa * mwd3e1ba39_ab10_4702_addd_fb6a7e184a4b / (mwa4cc6bbe_c310_445f_bba7_a94868342831 + mwd3e1ba39_ab10_4702_addd_fb6a7e184a4b)
   Reference http://www.sciencedirect.com/science/article/pii/S0049384800004059 Km = 7.2 uM = 7200 nM Kcat = 5040 min^-1 = 84 s^-1
51. R053: APC + Va <=> APC_Va
   modifiers: APC, Va, APC_Va
   rate = mwd6b996b1_d7fe_42de_b17e_b2482109c54d * mwedf22864_05a0_40c3_a0d5_ede45a3e7e8f * Va - mwc5dc3645_536d_4bb4_88c7_4aeac4f5a241 * mw2e632a32_3823_4933_95cb_19567cbcc66a
   Reference http://www.jbc.org/content/256/21/11128.full.pdf+html Kd = 1.4 * 10^-8 M
52. R055: APC + VIIIa <=> APC_VIIIa
   modifiers: APC, VIIIa, APC_VIIIa
   rate = mwc85f8d37_7f39_41b2_8ea4_00b5adad2eac * mwedf22864_05a0_40c3_a0d5_ede45a3e7e8f * VIIIa - mw807b9a99_fb16_421f_b724_69f29f3fcfb2 * mw8bdbd17d_f542_4b8c_88c6_a82eaf997a43
   Assume the same binding charactersitics as Va binding (Reaction 51 in v9)
53. R054: APC_Va => APC + Va_deg
   modifiers: APC_Va
   rate = mw234b484f_d2d5_4ae8_a077_217c600588d8 * mw2e632a32_3823_4933_95cb_19567cbcc66a
   Reference http://www.jbc.org/content/263/29/14884.long kcat = 23.7 min^-1 = 0.395 s^-1
54. R056: APC_VIIIa => APC + VIIIa_deg
   modifiers: APC_VIIIa
   rate = mwa2636601_825e_4846_aa2d_c35bd242ec99 * mw8bdbd17d_f542_4b8c_88c6_a82eaf997a43
   Reference http://bloodjournal.hematologylibrary.org/content/95/5/1714.long kcat = 3 * 1.2 = 3.6 min^-1
55. R057: APC + IXa_VIIIa <=> APC_IXa_VIIIa
   modifiers: APC, IXa_VIIIa, APC_IXa_VIIIa
   rate = mw70d2f292_be41_4999_99cb_9c146808db85 * mwedf22864_05a0_40c3_a0d5_ede45a3e7e8f * IXa_VIIIa - mw0e80d629_98c1_44a6_bd57_3a4027c87b4c * mwa4fcfa0c_6944_42fc_8c74_7865f13953c8
   Assume same binding characteristics as Reaction no. 52 (VIIIa binding to APC - which has been assume to be same as Reaction 51, Va binding to APC)
56. R058: APC_IXa_VIIIa => APC + IXa + VIIIa_deg
   modifiers: APC_IXa_VIIIa
   rate = mw7aeacec0_be36_49bf_8548_7a3e2b5fe3cb * mwa4fcfa0c_6944_42fc_8c74_7865f13953c8
   Reference http://bloodjournal.hematologylibrary.org/content/95/5/1714.long kcat = 1.2 min^-1 = 0.02 s^-1
57. R059: APC + IXa_VIIIa_X <=> APC_IXa_VIIIa_X
   modifiers: APC, IXa_VIIIa_X, APC_IXa_VIIIa_X
   rate = mwb63aa5ed_b6d8_4241_9987_54828945aea3 * mwedf22864_05a0_40c3_a0d5_ede45a3e7e8f * IXa_VIIIa_X - mw4d2fe532_2ccd_42c4_9b4b_759022a87484 * mwe0bb059d_deaa_45fa_b7dc_ec1c4409c4ca
   Assume same binding charactersitics as Reaction 55.
58. R060: APC_IXa_VIIIa_X => APC + IXa + X + VIIIa_deg
   modifiers: APC_IXa_VIIIa_X
   rate = mw6b555ed1_194e_4fa4_9688_8105aa7c60c0 * mwe0bb059d_deaa_45fa_b7dc_ec1c4409c4ca
   Assume same reaction kinetics as Reaction 56. kcat = 0.02 s^-1
59. R47: Xa + VIII <=> Xa_VIII
   modifiers: Xa, VIII, Xa_VIII
   rate = mwaa306898_0d0f_4748_b48a_fcd56bdc0b16 * Xa * VIII - mwec1b7289_5544_4c2b_b9f6_bf6524cabda5 * mw7a1594c9_f04f_478c_9f5f_ccbe0b95a820
   Diamond - Systems Biology of Coagulation Initiation Reaction 47,k1 and k-1, value taken as it is
60. R47b: Xa_VIII => Xa + VIIIa
   modifiers: Xa_VIII
   rate = mw6843129b_7601_452f_be5d_977f7203bfb5 * mw7a1594c9_f04f_478c_9f5f_ccbe0b95a820
   Diamond - Systems Biology of Coagulation Initiation Reaction 47, kcat value taken as it is
61. mw2b7d93e1_fc1b_4fa0_a03b_4d2b2259d14f: F12 => F12_deg
   modifiers: F12
   rate = mwea0d7c35_f4d2_4205_8c59_11ac05134dde * mwbdb849d8_2b25_4551_8de8_adc8bead2303
   Assume F1+2 half-life of 2-4 hours based on clinical trials k = log(2)/(2 * 3600) = 9.627E-05 This value should be variable.
62. N1: VIIa_X + XIa => VIIa + Xa + XIa
   modifiers: VIIa_X, XIa
   rate = mw7be1d52f_926f_47e0_964b_d3303c8453b1 * mw6d041b25_87db_4394_9b8b_7ac61e01f359 * mw6591152c_8b5a_4c9b_b095_956988a01ba0

Rules and equations
- mw85e2714d_e6e5_47d5_9ffc_d90573faebe1 = IIa + 1.2 * mIIa

Parameters
k1 = 0.00433399; k2 = 0.00412425; k3 = 0.00194962; k4 = 0.07568; k5 = 0.000338948; k6 = 0.00997537; k7 = 1.15271e-05; k8 = 1.38004; k9 = 0.0362457; k10 = 8.99878; k11 = 9.5; k12 = 0.0329999
k13 = 20.6708; k14 = 0.0105695; k15 = 2.38875; k16 = 3.76413e-05; k17 = 1.44895; k18 = 0.0050725; k19 = 0.117495; k20 = 0.0013766; k21 = 0.048795; k22 = 42.714; k23 = 3.3e-05; k24 = 0.009
k25 = 0.0013358; k26 (k25_1) = 0.00139464; k27 (k26) = 0.000402336; k29 = 149.915; k30 = 0.100015; k31 = 29.4793; k32 = 0.218722; k33 = 0.000180158; k34 = 0.00045; k35 = 0.000100624; k36 = 0.256389; k37 = 0.0253869
k38 = 1.05567e-06; k39 = 3.55e-06; k40 = 2.81697e-07; k41 = 3.91768e-06; k42 = 3.29053e-07; mwe5422617_5481_47c8_bf98_d6e3f1e96384 (k43) = 8.51533e-06; mw3ab61faa_95e4_40a9_93de_5c51755957c4 (k44) = 0.0918529; mw862c3fea_05a0_4d3d_ba5c_9727bbb67907 (k45) = 1800; mw107e9839_b4a4_46c8_9102_da7d857fd655 (k46) = 47.9283; mweb1be1ac_0c60_4849_b306_071c8f9370c0 (k47) = 0.15; mw94d2be4e_839e_4154_a6f0_f0d6b61e50a9 (k48) = 57.6135; mw6f439ade_bb02_4671_8e45_8beaa312b3d2 (k49) = 4.18321
mwf677450c_a4e3_41df_be5a_9c8928ac27f4 (k50) = 1.08e-08; mweacc6c48_8e8c_481b_92ce_0cb9ccb3be00 (k54) = 4.8e-07; mwc0cb654e_d95f_4d4b_8dc2_3a21afd35a19 (k55) = 0.130816; mwb01ef86f_18d8_45e7_a452_31878dcb3d49 (k56) = 30.6683; mw7300dcac_9389_4201_88c7_7effa7fdb0f3 (k57) = 10.5656; mw44adf04a_f1e2_4ca9_9615_5a9f4d3bbea8 (k58) = 0.133043; mwc189e7ea_7518_4a4f_be0f_03f2d073b29e (k59) = 83.2066; mwaec203ce_06d5_4003_bfdb_7244d3d77255 (k60) = 0.00114273; mw05b4111c_4463_4be0_aa1e_5a8f50c7bf67 (k61) = 0.059664; mw7b89687a_3110_4d5f_a9ec_7ca8761f0d41 (k62) = 84.6599; mw61fdd721_9193_442c_bc9e_f1058c4720e7 (k63) = 1.29438e-05; mw1ddc2a05_bc78_4434_a2d9_d06701483346 (k67) = 19.3382
mw4fc81076_be53_4fc3_9ade_3587e8d60355 (k68) = 0.185786; mwa4cc6bbe_c310_445f_bba7_a94868342831 (k70) = 10740.3; mwd6b996b1_d7fe_42de_b17e_b2482109c54d (k71) = 0.10436; mwc5dc3645_536d_4bb4_88c7_4aeac4f5a241 (k72) = 2.06491; mwc85f8d37_7f39_41b2_8ea4_00b5adad2eac (k73) = 0.0793434; mw807b9a99_fb16_421f_b724_69f29f3fcfb2 (k74) = 1.98954; mw234b484f_d2d5_4ae8_a077_217c600588d8 (k75) = 0.240276; mwa2636601_825e_4846_aa2d_c35bd242ec99 (k76) = 0.03236; mw70d2f292_be41_4999_99cb_9c146808db85 (k77) = 0.077518; mw0e80d629_98c1_44a6_bd57_3a4027c87b4c (k78) = 2.08696; mw7aeacec0_be36_49bf_8548_7a3e2b5fe3cb (k79) = 0.0298876; mwb63aa5ed_b6d8_4241_9987_54828945aea3 (k80) = 0.128931
mw4d2fe532_2ccd_42c4_9b4b_759022a87484 (k81) = 1.40016; mw6b555ed1_194e_4fa4_9688_8105aa7c60c0 (k82) = 0.0132155; mwaa306898_0d0f_4748_b48a_fcd56bdc0b16 (k83) = 0.15; mwec1b7289_5544_4c2b_b9f6_bf6524cabda5 (k84) = 3.15; mw6843129b_7601_452f_be5d_977f7203bfb5 (k85) = 0.0345; mwc7a68e9d_cc1f_48bf_a582_c06056d082ad (ATIII_ss) = 3400; mwbcd76870_e02a_442b_abdf_e42cd7086a1f (Dilution) = 1.7143; mw69d180ec_210d_4add_b599_e567c88ee538 (Fg_ss) = 9000; mwf402f97a_30c4_457f_9ef4_1be774a61358 (II_ss) = 1400; mwed93f2e8_0fdb_4c44_bb8f_aeef60171b0a (IX_ss) = 90; mw61f543e9_43eb_442d_9985_d08f83a35bcd (PC_ss) = 60; mwf4279c86_df09_4b2e_9fae_a6b9436be477 (PK_ss) = 450
mw09b305e5_8e0c_4d34_a367_72e681d24550 (TF_ss) = 0.001743; mwf417c223_4f28_436b_be61_dc0a6db906e9 (TFPI_ss) = 2.5; mw21356d0a_52a7_47d9_a80b_c83f72f91249 (Tmod_ss) = 0.5; mw6657e10d_433c_402e_af1d_edde69570dc7 (V_ss) = 20; mw3c8d8702_954e_4beb_9094_8fae9207cfb4 (VII_ss) = 10; mw10579ad2_4018_4dc2_bd2d_cbc2b46014d2 (VIIa_ss) = 0.1; mwa8eaa9b8_8166_49f0_b98a_ee69239b6f37 (VIII_ss) = 0.7; mw2555880e_202e_42c6_bcb5_c565dd6748d7 (X_ss) = 160; mw889568f2_c2e0_4ea3_ad4c_b26b66888184 (Xa_ss) = 0; mwd49f57a8_7e48_4891_bb1e_3e83f28d63a2 (XI_ss) = 31; mw069bc62a_eef3_452c_9c80_6ac8e99131f3 (XII_ss) = 340; mwea0d7c35_f4d2_4205_8c59_11ac05134dde (k86) = 0.000109589
mw8482ca53_fca1_4841_ac2f_2469a76a758e (k28) = 0.129144; mwaf2c7981_908c_4f4c_898e_2491a9f04e17 (k66) = 0.10524; mw3b48c5e7_774a_4dc4_917f_8f8cff8d9c4b (k69) = 90.2117; mw1511789f_5e7b_43bf_b162_d930b027a867 (k27) = 0.006; mw7ff84021_4836_4a63_84fc_4389e5f74f81 (k51) = 0.136322; mw204ea0fc_f851_4d50_9b82_bc66e34ac7dc (k52) = 18.705; mw95ac212b_a197_49d6_8c76_bc6154a4cf5e (k53) = 0.00035; mw9bcd5c0b_3384_4d5e_92ce_70b13d64e8b8 (k64) = 0.115731; mw95e328a0_be5b_4260_b6e4_d85c4c4aae9e (k65) = 0.0500848; mw7be1d52f_926f_47e0_964b_d3303c8453b1 (n1) = 0.05

Initial assignments
- TF = mw09b305e5_8e0c_4d34_a367_72e681d24550 / mwbcd76870_e02a_442b_abdf_e42cd7086a1f
- VII = mw3c8d8702_954e_4beb_9094_8fae9207cfb4 / mwbcd76870_e02a_442b_abdf_e42cd7086a1f
- VIIa = mw10579ad2_4018_4dc2_bd2d_cbc2b46014d2 / mwbcd76870_e02a_442b_abdf_e42cd7086a1f
- X = mw2555880e_202e_42c6_bcb5_c565dd6748d7 / mwbcd76870_e02a_442b_abdf_e42cd7086a1f
- IX = mwed93f2e8_0fdb_4c44_bb8f_aeef60171b0a / mwbcd76870_e02a_442b_abdf_e42cd7086a1f
- II = mwf402f97a_30c4_457f_9ef4_1be774a61358 / mwbcd76870_e02a_442b_abdf_e42cd7086a1f
- VIII = mwa8eaa9b8_8166_49f0_b98a_ee69239b6f37 / mwbcd76870_e02a_442b_abdf_e42cd7086a1f
- V = mw6657e10d_433c_402e_af1d_edde69570dc7 / mwbcd76870_e02a_442b_abdf_e42cd7086a1f
- TFPI = mwf417c223_4f28_436b_be61_dc0a6db906e9 / mwbcd76870_e02a_442b_abdf_e42cd7086a1f
- ATIII = mwc7a68e9d_cc1f_48bf_a582_c06056d082ad / mwbcd76870_e02a_442b_abdf_e42cd7086a1f
- Xa = mw889568f2_c2e0_4ea3_ad4c_b26b66888184 / mwbcd76870_e02a_442b_abdf_e42cd7086a1f
- mw469042d3_a94f_4ebe_af1c_1ead580aad2a = mw069bc62a_eef3_452c_9c80_6ac8e99131f3 / mwbcd76870_e02a_442b_abdf_e42cd7086a1f
- mw8c2b9a07_22c3_4912_adb1_167a38ea4cb3 = mwf4279c86_df09_4b2e_9fae_a6b9436be477 / mwbcd76870_e02a_442b_abdf_e42cd7086a1f
- mwe043d306_ffdd_447b_9826_4df8abbece4d = mwd49f57a8_7e48_4891_bb1e_3e83f28d63a2 / mwbcd76870_e02a_442b_abdf_e42cd7086a1f
- mwd68cbf38_9266_4dfb_aa00_f817c3421aec = mw21356d0a_52a7_47d9_a80b_c83f72f91249 / mwbcd76870_e02a_442b_abdf_e42cd7086a1f
- mw6a8501d2_9479_41ae_8616_1e8d0e1bbfa9 = mw61f543e9_43eb_442d_9985_d08f83a35bcd / mwbcd76870_e02a_442b_abdf_e42cd7086a1f
- mwd3e1ba39_ab10_4702_addd_fb6a7e184a4b = mw69d180ec_210d_4add_b599_e567c88ee538 / mwbcd76870_e02a_442b_abdf_e42cd7086a1f